Hydroquinone
KEGG compound C15603
Also called: p-Hydroquinone; Quinol; Reduced quinone

## Reactions
* D-Glucose + Quinone <=> D-Glucono-1,5-lactone + Hydroquinone (R00305, EC 1.1.5.9)
* (S)-Malate + Quinone <=> Oxaloacetate + Hydroquinone (R00361, EC 1.1.5.4)
* sn-Glycerol 3-phosphate + Quinone <=> Glycerone phosphate + Hydroquinone (R00849, EC 1.1.5.3)
* L-Proline + Quinone <=> (S)-1-Pyrroline-5-carboxylate + Hydroquinone (R01253, EC 1.5.5.2)
* D-Phenylalanine + H2O + Quinone <=> Phenylpyruvate + Ammonia + Hydroquinone (R01374, EC 1.4.5.1)
* (S)-Dihydroorotate + Quinone <=> Orotate + Hydroquinone (R01868, EC 1.3.5.2)
* Quinone + Succinate <=> Hydroquinone + Fumarate (R02164, EC 1.3.5.1)
* Cellobiose + Quinone <=> Cellobiono-1,5-lactone + Hydroquinone (R02365, EC 1.1.99.18)
* Hydroxyproline + Quinone <=> L-1-Pyrroline-3-hydroxy-5-carboxylate + Hydroquinone (R03295, EC 1.5.5.3)
* Cellobiose + Quinone <=> G10590 + Hydroquinone (R06247, EC 1.1.99.18)
* Phenylacetyl-CoA + H2O + 2 Quinone <=> Phenylglyoxylyl-CoA + 2 Hydroquinone (R07222, EC 1.17.5.1)
* NADH + H+ + Quinone <=> NAD+ + Hydroquinone (R07358, EC 1.6.5.2, 1.6.5.9)
* NADPH + H+ + Quinone <=> NADP+ + Hydroquinone (R07359, EC 1.6.5.10, 1.6.5.2)
* 1-(beta-D-Ribofuranosyl)-1,4-dihydronicotinamide + Quinone <=> Nicotinamide-beta-riboside + Hydroquinone (R07361, EC 1.10.5.1)
* 9,9'-dicis-zeta-Carotene + 2 Quinone <=> 7,9,7',9'-tetracis-Lycopene + 2 Hydroquinone (R07511, EC 1.3.5.6)
* Quinate + Quinone <=> 3-Dehydroquinate + Hydroquinone (R09322, EC 1.1.5.8)
* Protoporphyrinogen IX + 3 Quinone <=> Protoporphyrin + 3 Hydroquinone (R09489, EC 1.3.5.3)
* D-Amino acid + H2O + Quinone <=> 2-Oxo acid + Ammonia + Hydroquinone (R09493, EC 1.4.5.1)
* Formate + Quinone <=> CO2 + Hydroquinone (R09494, EC 1.17.5.3)
* Nitrate + Hydroquinone <=> Nitrite + Quinone + H2O (R09497, EC 1.7.5.1)
* Methane + Hydroquinone + Oxygen <=> Methanol + Quinone + H2O (R09518, EC 1.14.18.3)
* 9,9'-dicis-zeta-Carotene + Quinone <=> 7,9,9'-tricis-Neurosporene + Hydroquinone (R09656, EC 1.3.5.6)
* 7,9,9'-tricis-Neurosporene + Quinone <=> 7,9,7',9'-tetracis-Lycopene + Hydroquinone (R09658, EC 1.3.5.6)
* Cyclic alcohol + Quinone <=> Cyclic ketone + Hydroquinone (R09742, EC 1.1.5.7)
* n Hydrogen sulfide + n Quinone <=> Polysulfide + n Hydroquinone (R10152, EC 1.8.5.4)
* Hydroquinone + Coenzyme F420 <=> Quinone + Reduced coenzyme F420 (R10572, EC 1.1.98.4)
* (R)-2-Hydroxyacid + Quinone <=> 2-Oxo acid + Hydroquinone (R10625, EC 1.1.5.10)
* Aldehyde + Quinone + H2O <=> Carboxylate + Hydroquinone (R10911, EC 1.2.5.2)
* Aldehyde + Quinone + H2O <=> Fatty acid + Hydroquinone (R10912, EC 1.2.5.2)
* CO + Quinone + H2O <=> CO2 + Hydroquinone (R11168, EC 1.2.5.3)
* 1-Butanol + Quinone <=> Butanal + Hydroquinone (R11344, EC 1.1.5.11)
* Sulfite + Quinone + H2O <=> Sulfate + Hydroquinone (R11487, EC 1.8.5.6)
* Sulfite + Hydrogen sulfide + Quinone <=> Thiosulfate + Hydroquinone (R11488, EC 1.8.5.5)
* (R)-Lactate + Quinone <=> Pyruvate + Hydroquinone (R11591, EC 1.1.5.12)
* Hydrogen sulfide + Glutathione + Quinone <=> S-Sulfanylglutathione + Hydroquinone (R11929, EC 1.8.5.8)
* (S)-2-Hydroxyglutarate + Quinone <=> 2-Oxoglutarate + Hydroquinone (R12217, EC 1.1.5.13)
* 3 ATP + NADPH + 3 CO2 + HCO3- + NADH + 4 Reduced ferredoxin + Hydroquinone + 6 H+ <=> 3 ADP + NADP+ + Oxaloacetate + 3 Orthophosphate + NAD+ + 4 Oxidized ferredoxin + Quinone + H2O (R13206)
* 3 ATP + NADPH + 4 CO2 + NADH + 4 Reduced ferredoxin + Hydroquinone + 6 H+ <=> 2 ADP + AMP + NADP+ + Oxaloacetate + 2 Orthophosphate + Diphosphate + NAD+ + 4 Oxidized ferredoxin + Quinone (R13207)
* 5 ATP + 6 NADPH + 3 HCO3- + Quinone + 6 H+ <=> 3 ADP + 2 AMP + 6 NADP+ + Pyruvate + 3 Orthophosphate + 2 Diphosphate + Hydroquinone + H2O (R13209)
* 3 ATP + 2 NADPH + 2 CO2 + CoA + 2 Reduced ferredoxin + Hydroquinone + H2O + 4 H+ <=> ADP + 2 AMP + 2 NADP+ + Acetyl-CoA + 3 Orthophosphate + Diphosphate + 2 Oxidized ferredoxin + Quinone (R13210)
* Hydroquinone + 2 Ferricytochrome c <=> Quinone + 2 Ferrocytochrome c + 2 H+ (R13224, EC 7.1.1.8)
* 2 Hydroquinone + Oxygen + 8 H+ <=> 2 Quinone + 2 H2O + 8 H+ (R13247, EC 7.1.1.3)

## Modules
* Succinate dehydrogenase, prokaryotes (M00149)
* Fumarate reductase, prokaryotes (M00150)
* Cytochrome bc1 complex respiratory unit (M00151)

## Comment
* Generic compound in reaction hierarchy
* Hydroquinone (non-generic)

## Cross-references
* PubChem: 17396595
